Reaction: 2 a reduced ferredoxin [iron-sulfur] cluster (MNXM169) + palmitoyl-[acyl-carrier protein] (MNXM728536) + O2 (MNXM735438) = 2 an oxidized ferredoxin [iron-sulfur] cluster (MNXM178) + Cis-hexadec-9-enoyl-[acyl-carrier protein] (n-C16:1) (MNXM89949) + 2 H2O (WATER)
Not balanced or not checked.
Compounds:
- a reduced ferredoxin [iron-sulfur] cluster (MNXM169; metacycM:Reduced-ferredoxins), Fe2S2*8, charge 1, SMILES [*][*][Fe+2]1([*][*])[S-2][Fe+3]([*][*])([*][*])[S-2]1
- palmitoyl-[acyl-carrier protein] (MNXM728536; chebi:5697), C16H31OS*, charge 0, SMILES [*]SC(=O)CCCCCCCCCCCCCCC
- O2 (MNXM735438; chebi:15379), O2, charge 0, SMILES O=O
- an oxidized ferredoxin [iron-sulfur] cluster (MNXM178; metacycM:Oxidized-ferredoxins), Fe2S2*8, charge 2, SMILES [*][*][Fe+3]1([*][*])[S-2][Fe+3]([*][*])([*][*])[S-2]1
- Cis-hexadec-9-enoyl-[acyl-carrier protein] (n-C16:1) (MNXM89949; biggM:hdeACP), C27H49N2O8PS*, charge -1, SMILES [*]OP(=O)([O-])OCC(C)(C)C(O)C(=O)NCCC(=O)NCCSC(=O)CCCCCCCC=CCCCCCC
- H2O (WATER; mnx:WATER), H2O, charge 0, SMILES [H]O[H]

The same reaction in each source database:
- BiGG: 2 Oxidized ferredoxin + 2 H2O H2O + Cis-hexadec-9-enoyl-[acyl-carrier protein] (n-C16:1) = 2 Reduced ferredoxin + 2 H+ + O2 O2 + Palmitoyl-ACP (n-C16:0ACP)

Names: Hexadecanoyl-(acyl-carrier protein) delta 9 desaturase

Source identifiers: BiGG ACP1619ZD9DS_h
MetaNetX MNXR154369
